MNXR205858: reaction in the MetaNetX namespace

Reaction: Isocholate [side 1] + 2 Na(+) [side 1] = Isocholate [side 2] + 2 Na(+) [side 2]
Mass and charge balanced. Transport between compartments.
Compounds:
- Isocholate (MNXM1560633; vmhM:isochol), C24H40O4, charge 0, SMILES C[C@H](CCC(=O)O)[C@H]1CC[C@H]2C3[C@H](O)C[C@@H]4C[C@@H](O)CCC4(C)[C@H]3CCC12C
- Na(+) (MNXM27; chebi:29101), Na, charge 1, SMILES [Na+]

The same reaction in each source database:
- VMH ISOCHOLt2: 2 Sodium [extracellular] + Isocholate [extracellular] => 2 Sodium [cytosol] + Isocholate [cytosol]
